Lingo1
Organism: Mus musculus
Protein name: Leucine-rich repeat and immunoglobulin-like domain-containing nogo receptor-interacting protein 1

Ligands in cell-cell communication lists:
- Rtn4 (Reticulon-4): listed by Baccin 2020, Cain 2020, CellTalkDB, ConnectomeDB2025, LIANA mouse consensus, NicheNet v1, OmniPath ligrecextra, Skelly 2018; inferred from the human pair; stimulation; membrane ligand; curators' verdict: not expressed; PMID 24956133, 15694322, 15694321
- Omg (Oligodendrocyte-myelin glycoprotein): listed by Baccin 2020, Cain 2020, CellTalkDB, ConnectomeDB2025, LIANA mouse consensus, NicheNet v1, Skelly 2018; inferred from the human pair; membrane ligand; curators' verdict: not expressed; PMID 21059749, 14966521
- Efemp2 (EGF-containing fibulin-like extracellular matrix protein 2): listed by Baccin 2020, Cain 2020, OmniPath ligrecextra, Skelly 2018; secreted ligand; curators' verdict: not expressed; PMID 16713569, 16189514
- App (Amyloid-beta precursor protein): listed by NicheNet v1; predicted
- B1AQ85: listed by OmniPath ligrecextra; PMID 16713569, 16189514
- B1AQ89: listed by OmniPath ligrecextra; PMID 16713569, 16189514
- B1AQ90: listed by OmniPath ligrecextra; PMID 16713569, 16189514
- G3XA53: listed by OmniPath ligrecextra; stimulation; PMID 14966521, 15694321
- Krtap4-7: listed by Baccin 2020; other ligand; curators' verdict: not expressed; PMID 16189514
- Lingo1 (Leucine-rich repeat and immunoglobulin-like domain-containing nogo receptor-interacting protein 1): listed by ConnectomeDB2025; inferred from the human pair; PMID 22514275
- Mag (Myelin-associated glycoprotein): listed by NicheNet v1; predicted
- Q9D732: listed by OmniPath ligrecextra; PMID 16713569, 16189514